EC 5.1.1.1: alanine racemase

Reaction catalysed:
- L-alanine = D-alanine
Class: Isomerases (EC 5.-.-.-) > Racemases and epimerases (EC 5.1.-.-) > Acting on amino acids and derivatives (EC 5.1.1.-)
Rhea reactions: L-alanine = D-alanine (RHEA:20249)
Cofactors recorded on its proteins: pyridoxal 5'-phosphate (374)
Pathways recorded on its proteins:
- Amino-acid biosynthesis; D-alanine biosynthesis; D-alanine from L-alanine (353)
- Cell wall biogenesis; peptidoglycan biosynthesis (14)
- Secondary metabolite biosynthesis (5)
- Mycotoxin biosynthesis; HC-toxin biosynthesis (1)

Swiss-Prot proteins (374 in 355 organisms):
- Acidiphilium cryptum (strain JF-5): alr (A5G2H9)
- Acidithiobacillus ferrooxidans (strain ATCC 23270 / DSM 14882 / CIP 104768 / NCIMB 8455) (Ferrobacillus ferrooxidans (strain ATCC 23270)): alr (B7J911)
- Acidithiobacillus ferrooxidans (strain ATCC 53993 / BNL-5-31) (Leptospirillum ferrooxidans (ATCC 53993)): alr (B5EP95)
- Acidovorax ebreus (strain TPSY) (Diaphorobacter sp. (strain TPSY)): alr (B9MAN2)
- Acidovorax sp. (strain JS42): alr (A1W2F6)
- Acinetobacter baumannii (strain SDF): alr (B0VNF6)
- Actinobacillus pleuropneumoniae serotype 5b (strain L20): alr (A3MYX4)
- Actinobacillus succinogenes (strain ATCC 55618 / DSM 22257 / CCUG 43843 / 130Z): alr (A6VP88)
- Aeromonas hydrophila subsp. hydrophila (strain ATCC 7966 / DSM 30187 / BCRC 13018 / CCUG 14551 / JCM 1027 / KCTC 2358 / NCIMB 9240 / NCTC 8049): alr-1 (A0KH11)
- Agrobacterium fabrum (strain C58 / ATCC 33970) (Agrobacterium tumefaciens (strain C58)): alr (P58736), dadB (P58737)
- Albidiferax ferrireducens (strain ATCC BAA-621 / DSM 15236 / T118) (Rhodoferax ferrireducens): alr (Q221R3)
- Alcanivorax borkumensis (strain ATCC 700651 / DSM 11573 / NCIMB 13689 / SK2): alr (Q0VMG4)
- Aliarcobacter butzleri (strain RM4018) (Arcobacter butzleri): alr (A8ESX7)
- Aliivibrio salmonicida (strain LFI1238) (Vibrio salmonicida (strain LFI1238)): alr (B6ELK6)
- Alteromonas mediterranea (strain DSM 17117 / CIP 110805 / LMG 28347 / Deep ecotype): alr (B4S1A6)
- Anoxybacillus flavithermus (strain DSM 21510 / WK1): alr (B7GFP5)
- Aquifex aeolicus (strain VF5): alr (O67687)
- Aquifex pyrophilus: alr (Q9RER4)
- Aromatoleum aromaticum (strain DSM 19018 / LMG 30748 / EbN1) (Azoarcus sp. (strain EbN1)): alr (Q5P3K0)
- Aspergillus avenaceus: aveF (A0A5N6TQK8)
- Aspergillus campestris (strain IBT 28561): ungC' (A0A2I1D2M7)
- Aspergillus violaceofuscus (strain CBS 115571): ungC (A0A2V5GUR2)
- Azoarcus olearius: alr (A1KCI5)
- Bacillus subtilis (strain 168): alr1 (P10725), alr2 (P94494)
- Beutenbergia cavernae (strain ATCC BAA-8 / DSM 12333 / CCUG 43141 / JCM 11478 / NBRC 16432 / NCIMB 13614 / HKI 0122): alr (C5BZY7)
- Bordetella avium (strain 197N): alr (Q2KXU7)
- Bordetella petrii (strain ATCC BAA-461 / DSM 12804 / CCUG 43448 / CIP 107267 / Se-1111R): alr (A9IU63)
- Borreliella burgdorferi (strain ATCC 35210 / DSM 4680 / CIP 102532 / B31) (Borrelia burgdorferi): alr (O51182)
- Borreliella burgdorferi (strain ZS7) (Borrelia burgdorferi): alr (B7J192)
- Brucella abortus (strain 2308): alr (Q2YIU9)
- Brucella canis (strain ATCC 23365 / NCTC 10854 / RM-666): alr (A9MCK3)
- Brucella melitensis biotype 1 (strain ATCC 23456 / CCUG 17765 / NCTC 10094 / 16M): alr (Q8YD03)
- Brucella ovis (strain ATCC 25840 / 63/290 / NCTC 10512): alr (A5VVI9)
- Brucella suis (strain ATCC 23445 / NCTC 10510): alr (A9WVT5)
- Brucella suis biovar 1 (strain 1330): alr (Q8FVC1)
- Burkholderia mallei (strain ATCC 23344): alr (Q62JA4)
- Burkholderia mallei (strain NCTC 10229): alr (A2SB51)
- Burkholderia mallei (strain NCTC 10247): alr (A3MKW5)
- Burkholderia mallei (strain SAVP1): alr (A1V591)
- Caldanaerobacter subterraneus subsp. tengcongensis (strain DSM 15242 / JCM 11007 / NBRC 100824 / MB4) (Thermoanaerobacter tengcongensis): alr1 (Q8RAK6), alr2 (Q8R860)
- Campylobacter concisus (strain 13826): alr (A7ZCL1)
- Campylobacter curvus (strain 525.92): alr (A7GZM8)
- Campylobacter jejuni (strain RM1221): alr (Q5HUQ3)
- Campylobacter jejuni subsp. doylei (strain ATCC BAA-1458 / RM4099 / 269.97): alr (A7H3E3)
- Campylobacter jejuni subsp. jejuni serotype O:2 (strain ATCC 700819 / NCTC 11168): alr (Q9PP26)
- Campylobacter jejuni subsp. jejuni serotype O:23/36 (strain 81-176): alr (A1VZN9)
- Campylobacter jejuni subsp. jejuni serotype O:6 (strain 81116 / NCTC 11828): alr (A8FLV4)
- Carboxydothermus hydrogenoformans (strain ATCC BAA-161 / DSM 6008 / Z-2901): alr (Q9F8I0)
- Caulobacter vibrioides (strain ATCC 19089 / CIP 103742 / CB 15) (Caulobacter crescentus): alr (Q9A7Q9)
- Cereibacter sphaeroides (strain ATCC 17023 / DSM 158 / JCM 6121 / CCUG 31486 / LMG 2827 / NBRC 12203 / NCIMB 8253 / ATH 2.4.1.) (Rhodobacter sphaeroides): alr (Q3J3L4)
- Cereibacter sphaeroides (strain ATCC 17025 / ATH 2.4.3) (Rhodobacter sphaeroides): alr (A4WRF5)
- Cereibacter sphaeroides (strain ATCC 17029 / ATH 2.4.9) (Rhodobacter sphaeroides): alr (A3PIR7)
- Cereibacter sphaeroides (strain KD131 / KCTC 12085) (Rhodobacter sphaeroides): alr (B9KQC8)
- Chlorobaculum tepidum (strain ATCC 49652 / DSM 12025 / NBRC 103806 / TLS) (Chlorobium tepidum): alr (Q8KB67)
- Chromohalobacter israelensis (strain ATCC BAA-138 / DSM 3043 / CIP 106854 / NCIMB 13768 / 1H11) (Chromohalobacter salexigens): alr (Q1QU82)
- Citrifermentans bemidjiense (strain ATCC BAA-1014 / DSM 16622 / JCM 12645 / Bem) (Geobacter bemidjiensis): alr (B5EBG2)
- Clostridium acetobutylicum (strain ATCC 824 / DSM 792 / JCM 1419 / IAM 19013 / LMG 5710 / NBRC 13948 / NRRL B-527 / VKM B-1787 / 2291 / W): alr1 (Q97LR2), alr2 (Q97DY9)
- Clostridium kluyveri (strain ATCC 8527 / DSM 555 / NBRC 12016 / NCIMB 10680 / K1): alr (A5N376)
- Clostridium novyi (strain NT): alr (A0PY95)
- Clostridium perfringens (strain 13 / Type A): alr (Q8XM22)
- Clostridium perfringens (strain ATCC 13124 / DSM 756 / JCM 1290 / NCIMB 6125 / NCTC 8237 / Type A): alr (Q0TSS9)
- Clostridium perfringens (strain SM101 / Type A): alr (Q0SUN0)
- Clostridium tetani (strain Massachusetts / E88): alr (Q890X1)
- Coccidioides immitis (strain RS) (Valley fever fungus): cocA (J3KAR5)
- Cochliobolus carbonum (Maize leaf spot fungus) (Bipolaris zeicola): TOXG (Q9UW18)
- Coprothermobacter proteolyticus (strain ATCC 35245 / DSM 5265 / OCM 4 / BT): alr (B5Y9T8)
- Corynebacterium efficiens (strain DSM 44549 / YS-314 / AJ 12310 / JCM 11189 / NBRC 100395): alr (Q8FS13)
- Corynebacterium glutamicum (strain ATCC 13032 / DSM 20300 / JCM 1318 / BCRC 11384 / CCUG 27702 / LMG 3730 / NBRC 12168 / NCIMB 10025 / NRRL B-2784 / 534): alr (Q8RSU9)
- Corynebacterium glutamicum (strain R): alr (A4QBT0)
- Coxiella burnetii (strain CbuG_Q212) (Coxiella burnetii (strain Q212)): alr (B6J0J1)
- Coxiella burnetii (strain CbuK_Q154) (Coxiella burnetii (strain Q154)): alr (B6J6U2)
- Coxiella burnetii (strain Dugway 5J108-111): alr (A9KFM0)
- Coxiella burnetii (strain RSA 331 / Henzerling II): alr (A9ND48)
- Coxiella burnetii (strain RSA 493 / Nine Mile phase I): alr (Q83D71)
- Cupriavidus metallidurans (strain ATCC 43123 / DSM 2839 / NBRC 102507 / CH34) (Ralstonia metallidurans): alr (Q1LNJ3)
- Cupriavidus necator (strain ATCC 17699 / DSM 428 / KCTC 22496 / NCIMB 10442 / H16 / Stanier 337) (Ralstonia eutropha): alr (Q0K9V9)
- Cupriavidus taiwanensis (strain DSM 17343 / BCRC 17206 / CCUG 44338 / CIP 107171 / LMG 19424 / R1) (Ralstonia taiwanensis (strain LMG 19424)): alr (B3R2F9)
- Cutibacterium acnes (strain DSM 16379 / KPA171202) (Propionibacterium acnes): alr (Q6A5H2)
- Deinococcus deserti (strain DSM 17065 / CIP 109153 / LMG 22923 / VCD115): alr (C1CVP5)
- Deinococcus geothermalis (strain DSM 11300 / CIP 105573 / AG-3a): alr (Q1IYK9)
- Deinococcus radiodurans (strain ATCC 13939 / DSM 20539 / JCM 16871 / CCUG 27074 / LMG 4051 / NBRC 15346 / NCIMB 9279 / VKM B-1422 / R1): alr (Q9RVE3)
- Delftia acidovorans (strain DSM 14801 / SPH-1): alr (A9BR02)
- Desulforamulus reducens (strain ATCC BAA-1160 / DSM 100696 / MI-1) (Desulfotomaculum reducens): alr (A4J8G6)
- Desulfosudis oleivorans (strain DSM 6200 / JCM 39069 / Hxd3) (Desulfococcus oleovorans): alr (A8ZRV0)
- Desulfovibrio desulfuricans (strain ATCC 27774 / DSM 6949 / MB): alr (B8J2K3)
- Dichelobacter nodosus (strain VCS1703A): alr (A5EW54)
- Dinoroseobacter shibae (strain DSM 16493 / NCIMB 14021 / DFL 12): alr (A8LRT3)
- Edwardsiella ictaluri (strain 93-146): alr (C5BCC5)
- Enterococcus gallinarum: vanT (Q9X3P3)
- Erwinia tasmaniensis (strain DSM 17950 / CFBP 7177 / CIP 109463 / NCPPB 4357 / Et1/99): alr (B2VJ52)
- Escherichia coli (strain K12): alr (P0A6B4), dadX (P29012)
- Escherichia coli O157:H7: alr (Q8X5V2), dadX (Q8X4I9)
- Escherichia coli O6:H1 (strain CFT073 / ATCC 700928 / UPEC): alr (Q8FB20), dadX (P59237)
- Francisella philomiragia subsp. philomiragia (strain ATCC 25017 / CCUG 19701 / FSC 153 / O#319-036): alr (B0TYB0)
- Francisella tularensis subsp. holarctica (strain FTNF002-00 / FTA): alr (A7ND36)
- Francisella tularensis subsp. holarctica (strain LVS): alr (Q2A2P9)
- Francisella tularensis subsp. holarctica (strain OSU18): alr (Q0BL88)
- Francisella tularensis subsp. mediasiatica (strain FSC147): alr (B2SHB9)
- Francisella tularensis subsp. novicida (strain ATCC 15482 / CCUG 33449 / U112): alr (A0Q5X2)
- Francisella tularensis subsp. tularensis (strain FSC 198): alr (Q14IP6)
- Francisella tularensis subsp. tularensis (strain SCHU S4 / Schu 4): alr (Q5NH94)
- Francisella tularensis subsp. tularensis (strain WY96-3418): alr (A4IZ25)
- Frankia casuarinae (strain DSM 45818 / CECT 9043 / HFP020203 / CcI3): alr (Q2JFD6)
- Fusobacterium nucleatum subsp. nucleatum (strain ATCC 25586 / DSM 15643 / BCRC 10681 / CIP 101130 / JCM 8532 / KCTC 2640 / LMG 13131 / VPI 4355): alr (Q8RGA2)
- Geobacillus kaustophilus (strain HTA426): alr (Q5L3G4)
- Geobacillus stearothermophilus (Bacillus stearothermophilus): alr (P10724)
- Geobacter metallireducens (strain ATCC 53774 / DSM 7210 / GS-15): alr (Q39RJ8)
- Geobacter sp. (strain M21): alr (C6E5Z6)
- Geobacter sulfurreducens (strain ATCC 51573 / DSM 12127 / PCA): alr (Q74FK2)
- Haemophilus ducreyi (strain 35000HP / ATCC 700724): alr (Q7VNC9)
- Haemophilus influenzae (strain ATCC 51907 / DSM 11121 / KW20 / Rd): alr (P45257)
- Hahella chejuensis (strain KCTC 2396): alr (Q2SLB1)
- Halalkalibacterium halodurans (strain ATCC BAA-125 / DSM 18197 / FERM 7344 / JCM 9153 / C-125) (Bacillus halodurans): alr (Q9KFF9)
- Halorhodospira halophila (strain DSM 244 / SL1) (Ectothiorhodospira halophila (strain DSM 244 / SL1)): alr (A1WUS2)
- Halothermothrix orenii (strain H 168 / OCM 544 / DSM 9562): alr (B8D0W1)
- Hamiltonella defensa subsp. Acyrthosiphon pisum (strain 5AT): alr (C4K4C4)
- Helicobacter acinonychis (strain Sheeba): alr (Q17WC4)
- Helicobacter pylori (strain ATCC 700392 / 26695) (Campylobacter pylori): alr (O25595)
- Helicobacter pylori (strain DSM 105292 / G27): alr (B5Z7U5)
- Helicobacter pylori (strain HPAG1): alr (Q1CST1)
- Helicobacter pylori (strain J99 / ATCC 700824) (Campylobacter pylori J99): alr (Q9ZKQ9)
- Helicobacter pylori (strain P12): alr (B6JMG2)
- Helicobacter pylori (strain Shi470): alr (B2UU89)
- Jannaschia sp. (strain CCS1): alr (Q28RK6)
- Janthinobacterium sp. (strain Marseille) (Minibacterium massiliensis): alr (A6SY68)
- Klebsiella aerogenes (Enterobacter aerogenes): dadB (O30746)
- Lacticaseibacillus casei (strain BL23) (Lactobacillus casei): alr (B3WAR0)
- Lacticaseibacillus paracasei (strain ATCC 334 / BCRC 17002 / CCUG 31169 / CIP 107868 / KCTC 3260 / NRRL B-441) (Lactobacillus paracasei): alr (Q034T9)
- Lactiplantibacillus plantarum (strain ATCC BAA-793 / NCIMB 8826 / WCFS1) (Lactobacillus plantarum): alr (O08445)
- Lactobacillus acidophilus (strain ATCC 700396 / NCK56 / N2 / NCFM): alr (Q5FMB2)
- Lactobacillus delbrueckii subsp. bulgaricus (strain ATCC 11842 / DSM 20081 / BCRC 10696 / JCM 1002 / NBRC 13953 / NCIMB 11778 / NCTC 12712 / WDCM 00102 / Lb 14): alr (Q1GBP6)
- Lactobacillus delbrueckii subsp. bulgaricus (strain ATCC BAA-365 / Lb-18): alr (Q04C45)
- Lactobacillus gasseri (strain ATCC 33323 / DSM 20243 / BCRC 14619 / CIP 102991 / JCM 1131 / KCTC 3163 / NCIMB 11718 / NCTC 13722 / AM63): alr (Q046E7)
- Lactobacillus helveticus (strain DPC 4571): alr (A8YXI3)
- Lactococcus lactis subsp. cremoris (strain MG1363): alr (Q9RLU5)
- Lactococcus lactis subsp. cremoris (strain SK11): alr (Q030B4)
- Lactococcus lactis subsp. lactis (strain IL1403) (Streptococcus lactis): alr (Q9CH94)
- Laribacter hongkongensis (strain HLHK9): alr (C1DBE8)
- Latilactobacillus sakei subsp. sakei (strain 23K) (Lactobacillus sakei subsp. sakei): alr (Q38V64)
- Lawsonia intracellularis (strain PHE/MN1-00): alr (Q1MSD5)
- Legionella pneumophila (strain Corby): alr (A5IGG9)
- Legionella pneumophila (strain Lens): alr (Q5WYG1)
- Legionella pneumophila (strain Paris): alr (Q5X709)
- Legionella pneumophila subsp. pneumophila (strain Philadelphia 1 / ATCC 33152 / DSM 7513): alr (Q5ZXJ2)
- Leptospira interrogans serogroup Icterohaemorrhagiae serovar Lai (strain 56601): alr (Q8EX97)
- Leptospira interrogans serogroup Icterohaemorrhagiae serovar copenhageni (strain Fiocruz L1-130): alr (Q75FF2)
- Leptothrix cholodnii (strain ATCC 51168 / LMG 8142 / SP-6) (Leptothrix discophora (strain SP-6)): alr (B1Y2H6)
- Levilactobacillus brevis (strain ATCC 367 / BCRC 12310 / CIP 105137 / JCM 1170 / LMG 11437 / NCIMB 947 / NCTC 947) (Lactobacillus brevis): alr (Q03T06)
- Ligilactobacillus salivarius (strain UCC118) (Lactobacillus salivarius): alr (Q1WV14)
- Limosilactobacillus fermentum (strain NBRC 3956 / LMG 18251) (Lactobacillus fermentum): alr (B2GA65)
- Limosilactobacillus reuteri (Lactobacillus reuteri): alr (Q9FCV2)
- Limosilactobacillus reuteri (strain DSM 20016) (Lactobacillus reuteri): alr (A5VI51)
- Limosilactobacillus reuteri subsp. reuteri (strain JCM 1112) (Lactobacillus reuteri): alr (B2G5M9)
- Listeria innocua serovar 6a (strain ATCC BAA-680 / CLIP 11262): alr (Q92DC9)
- Listeria monocytogenes serotype 1/2a (strain 10403S): alr (G2K4Q7)
- Listeria monocytogenes serotype 4a (strain HCC23): alr (B8DG73)
- Listeria monocytogenes serotype 4b (strain CLIP80459): alr (C1L1F6)
- Listeria monocytogenes serotype 4b (strain F2365): alr (Q721S9)
- Listeria monocytogenes serovar 1/2a (strain ATCC BAA-679 / EGD-e): alr (P0DJL8)
- Listeria welshimeri serovar 6b (strain ATCC 35897 / DSM 20650 / CCUG 15529 / CIP 8149 / NCTC 11857 / SLCC 5334 / V8): alr (A0AH04)
- Macrococcoides caseolyticum (strain JCSC5402) (Macrococcus caseolyticus): alr (B9E8C3)
- Mannheimia succiniciproducens (strain KCTC 0769BP / MBEL55E): alr (Q65TC1)
- Marinobacter nauticus (strain ATCC 700491 / DSM 11845 / VT8) (Marinobacter aquaeolei): alr (A1U388)
- Marinomonas sp. (strain MWYL1): alr (A6W1F2)
- Mesorhizobium japonicum (strain LMG 29417 / CECT 9101 / MAFF 303099) (Mesorhizobium loti (strain MAFF 303099)): alr (Q98A05), dadB (Q98F05), alr3 (Q981H7)
- Methanococcus maripaludis (strain DSM 14266 / JCM 13030 / NBRC 101832 / S2 / LL): alr (Q6LX41)
- Methylacidiphilum infernorum (isolate V4) (Methylokorus infernorum (strain V4)): alr (B3DWZ0)
- Methylibium petroleiphilum (strain ATCC BAA-1232 / LMG 22953 / PM1): alr (A2SLS6)
- Methylobacillus flagellatus (strain ATCC 51484 / DSM 6875 / VKM B-1610 / KT): alr (Q1H1N8)
- Methylobacterium nodulans (strain LMG 21967 / CNCM I-2342 / ORS 2060): alr (B8IEC7)
- Methylobacterium sp. (strain 4-46): alr (B0UL34)
- Methylococcus capsulatus (strain ATCC 33009 / NCIMB 11132 / Bath): alr (Q607M5)
- Mycobacterium avium: alr (Q9L888)
- Mycobacterium avium (strain 104): alr (A0QKR9)
- Mycobacterium bovis (strain ATCC BAA-935 / AF2122/97): alr (P0A4X3)
- Mycobacterium leprae (strain TN): alr (P38056)
- Mycobacterium tuberculosis (strain ATCC 25618 / H37Rv): alr (P9WQA9)
- Mycobacterium tuberculosis (strain CDC 1551 / Oshkosh): alr (P9WQA8)
- Mycobacterium ulcerans (strain Agy99): alr (A0PME2)
- Mycolicibacterium smegmatis (Mycobacterium smegmatis): alr (P94967)
- Mycolicibacterium smegmatis (strain ATCC 700084 / mc(2)155) (Mycobacterium smegmatis): alr (A0QSR6)
- Mycolicibacterium vanbaalenii (strain DSM 7251 / JCM 13017 / BCRC 16820 / KCTC 9966 / NRRL B-24157 / PYR-1) (Mycobacterium vanbaalenii): alr (A1T566)
- Neisseria gonorrhoeae (strain ATCC 700825 / FA 1090): alr (Q5F788)
- Neisseria meningitidis serogroup A / serotype 4A (strain DSM 15465 / Z2491): alr (Q9JTA6)
- Neisseria meningitidis serogroup B (strain ATCC BAA-335 / MC58): alr (Q9JYC4)
- Neisseria meningitidis serogroup C / serotype 2a (strain ATCC 700532 / DSM 15464 / FAM18): alr (A1KV59)
- Nitratidesulfovibrio vulgaris (strain ATCC 29579 / DSM 644 / CCUG 34227 / NCIMB 8303 / VKM B-1760 / Hildenborough) (Desulfovibrio vulgaris): alr (Q72DH4)
- Nitratidesulfovibrio vulgaris (strain DP4) (Desulfovibrio vulgaris): alr (A1VF31)
- Nitratidesulfovibrio vulgaris (strain DSM 19637 / Miyazaki F) (Desulfovibrio vulgaris): alr (B8DRL1)
- Nitratiruptor sp. (strain SB155-2): alr (A6Q1W0)
- Nitrosococcus oceani (strain ATCC 19707 / BCRC 17464 / JCM 30415 / NCIMB 11848 / C-107): alr (Q3JEJ2)
- Nitrosomonas europaea (strain ATCC 19718 / CIP 103999 / KCTC 2705 / NBRC 14298): alr (Q82UR4)
- Nitrosomonas eutropha (strain DSM 101675 / C91 / Nm57): alr (Q0AFV7)
- Nitrosospira multiformis (strain ATCC 25196 / NCIMB 11849 / C 71): alr (Q2Y763)
- Nostoc sp. (strain PCC 7120 / SAG 25.82 / UTEX 2576): alr (Q8YU96)
- Oceanobacillus iheyensis (strain DSM 14371 / CIP 107618 / JCM 11309 / KCTC 3954 / HTE831): alr1 (Q8ELR9), alr2 (Q8ELK1)
- Paraburkholderia phytofirmans (strain DSM 17436 / LMG 22146 / PsJN) (Burkholderia phytofirmans): alr (B2T5L6)
- Paracidovorax citrulli (strain AAC00-1) (Acidovorax citrulli): alr (A1TIS2)
- Pasteurella multocida (strain Pm70): alr (Q9CNL5)
- Pectobacterium atrosepticum (strain SCRI 1043 / ATCC BAA-672) (Erwinia carotovora subsp. atroseptica): alr (Q3V7N2)
- Pectobacterium carotovorum subsp. carotovorum (strain PC1): alr (C6DE79)
- Pediococcus pentosaceus (strain ATCC 25745 / CCUG 21536 / LMG 10740 / 183-1w): alr (Q03DZ2)
- Pelotomaculum thermopropionicum (strain DSM 13744 / JCM 10971 / SI): alr (A5D4I1)
- Penaeus monodon (Giant tiger prawn): P83944
- Peribacillus psychrosaccharolyticus (Bacillus psychrosaccharolyticus): alr (Q9S5V6)
- Photobacterium profundum (strain SS9): alr (Q3V7I5)
- Piscirickettsia salmonis: alr (Q9F9L1)
- Polaromonas naphthalenivorans (strain CJ2): alr (A1VIH8)
- Polaromonas sp. (strain JS666 / ATCC BAA-500): alr (Q12H34)
- Prochlorococcus marinus (strain SARG / CCMP1375 / SS120): alr (Q7V9Z2)
- Pseudoalteromonas atlantica (strain T6c / ATCC BAA-1087): alr (Q15NL4)
- Pseudomonas aeruginosa (strain ATCC 15692 / DSM 22644 / CIP 104116 / JCM 14847 / LMG 12228 / 1C / PRS 101 / PAO1): alr (Q9HUN4), dadX (Q9HTQ2)
- Pseudomonas entomophila (strain DSM 28517 / CCUG 61470 / CECT 7985 / L48): alr (Q1I2V7)
- Pseudomonas fluorescens: P33162
- Pseudomonas fluorescens (strain ATCC BAA-477 / NRRL B-23932 / Pf-5): alr (Q4K3T9)
- Pseudomonas putida (strain ATCC 47054 / DSM 6125 / CFBP 8728 / NCIMB 11950 / KT2440): dadX (Q88CB2)
- Pseudomonas savastanoi pv. phaseolicola (strain 1448A / Race 6) (Pseudomonas syringae pv. phaseolicola (strain 1448A / Race 6)): alr (Q48PY9)
- Pseudomonas syringae pv. syringae (strain B728a): alr (Q4ZZW2)
- Pseudomonas taetrolens: alr (B9WZ64)
- Psychrobacter sp. (strain PRwf-1): alr (A5WDJ3)
- Pyrococcus horikoshii (strain ATCC 700860 / DSM 12428 / JCM 9974 / NBRC 100139 / OT-3): PH0782 (O58478)
- Ralstonia nicotianae (strain ATCC BAA-1114 / GMI1000) (Ralstonia solanacearum): alr (Q8XZM4)
- Ralstonia pickettii (strain 12J): alr (B2UAX2)
- Rhizobium johnstonii (strain DSM 114642 / LMG 32736 / 3841) (Rhizobium leguminosarum bv. viciae): dadX (Q9RAE7)
- Rhizobium meliloti (strain 1021) (Ensifer meliloti) (Sinorhizobium meliloti): alr (Q92R07)
- Rhodospirillum rubrum (strain ATCC 11170 / ATH 1.1.1 / DSM 467 / LMG 4362 / NCIMB 8255 / S1): alr (Q2RXD1)
- Rickettsia africae (strain ESF-5): alr (C3PMD1)
- Rickettsia akari (strain Hartford): alr (A8GM54)
- Rickettsia bellii (strain RML369-C): alr (Q1RGU4)
- Rickettsia canadensis (strain McKiel): alr (A8EXF8)
- Rickettsia conorii (strain ATCC VR-613 / Malish 7): alr (Q92JD9)
- Rickettsia felis (strain ATCC VR-1525 / URRWXCal2) (Rickettsia azadi): alr (Q4UNC8)
- Rickettsia peacockii (strain Rustic): alr (C4K1B0)
- Rickettsia prowazekii (strain Madrid E): alr (Q9ZE52)
- Rickettsia rickettsii (strain Iowa): alr (B0BW55)
- Rickettsia rickettsii (strain Sheila Smith): alr (A8GQR1)
- Rickettsia typhi (strain ATCC VR-144 / Wilmington): alr (Q68XW3)
- Roseobacter denitrificans (strain ATCC 33942 / OCh 114) (Erythrobacter sp. (strain OCh 114)) (Roseobacter denitrificans): alr (Q163V1)
- Ruegeria sp. (strain TM1040) (Silicibacter sp.): alr (Q1GFQ4)
- Salinispora arenicola (strain CNS-205): alr (A8M4B3)
- Salinispora tropica (strain ATCC BAA-916 / DSM 44818 / JCM 13857 / NBRC 105044 / CNB-440): alr (A4XBI0)
- Salmonella typhi: alr (P0A1A4), dadX (Q8Z688), alr3 (Q8Z300)
- Salmonella typhimurium (strain LT2 / SGSC1412 / ATCC 700720): alr (P0A1A3), dadX (P06191)
- Schizosaccharomyces pombe (strain 972 / ATCC 24843) (Fission yeast): alr1 (O59828), alr2 (Q9P5N3)
- Shewanella amazonensis (strain ATCC BAA-1098 / SB2B): alr (A1SA53)
- Shewanella baltica (strain OS155 / ATCC BAA-1091): alr (A3D8P9)
- Shewanella baltica (strain OS185): alr (A6WJ85)
- Shewanella baltica (strain OS195): alr (A9L126)
- Shewanella baltica (strain OS223): alr (B8E9P2)
- Shewanella denitrificans (strain OS217 / ATCC BAA-1090 / DSM 15013): alr (Q12RW2)
- Shewanella frigidimarina (strain NCIMB 400): alr (Q07XT3)
- Shewanella loihica (strain ATCC BAA-1088 / PV-4): alr (A3QI45)
- Shewanella oneidensis (strain ATCC 700550 / JCM 31522 / CIP 106686 / LMG 19005 / NCIMB 14063 / MR-1): alr (Q8EAI6)
- Shewanella pealeana (strain ATCC 700345 / ANG-SQ1): alr (A8H8K6)
- Shewanella piezotolerans (strain WP3 / JCM 13877): alr (B8CIQ9)
- Shewanella putrefaciens (strain CN-32 / ATCC BAA-453): alr (A4Y3F6)
- Shewanella sediminis (strain HAW-EB3): alr (A8FRA1)
- Shewanella sp. (strain ANA-3): alr (A0KT33)
- Shewanella sp. (strain MR-4): alr (Q0HF52)
- Shewanella sp. (strain MR-7): alr (Q0HYW0)
- Shewanella sp. (strain W3-18-1): alr (A1RNI3)
- Shewanella woodyi (strain ATCC 51908 / MS32): alr (B1KHY4)
- Shigella boydii: alr (P0A6B6)
- Shigella boydii serotype 18 (strain CDC 3083-94 / BS512): alr (B2TX62)
- Shigella boydii serotype 4 (strain Sb227): alr (Q31TW1)
- Shigella dysenteriae: alr (Q932V0)
- Shigella dysenteriae serotype 1 (strain Sd197): alr (Q327W0)
- Shigella flexneri: alr (P0A6B5)
- Shigella sonnei: alr (Q93HP9)
- Sodalis glossinidius (strain morsitans): alr (Q2NTA8)
- Sorangium cellulosum (strain So ce56) (Polyangium cellulosum (strain So ce56)): alr (A9ESU7)
- Staphylococcus aureus (strain COL): alr1 (Q5HED1), alr2 (Q5HG21)
- Staphylococcus aureus (strain MRSA252): alr1 (Q6GF03)
- Staphylococcus aureus (strain MSSA476): alr1 (Q6G7N9)
- Staphylococcus aureus (strain MW2): alr1 (P63481)
- Staphylococcus aureus (strain Mu50 / ATCC 700699): alr1 (P63479), alr2 (P63482)
- Staphylococcus aureus (strain N315): alr1 (P63480), alr2 (P63483)
- Staphylococcus aureus (strain NCTC 8325 / PS 47): alr1 (Q9ZAH5), alr2 (Q9EZ08)
- Staphylococcus aureus (strain Newman): alr (A6QIR5)
- Staphylococcus aureus (strain USA300): alr (Q2FF55)
- Staphylococcus carnosus (strain TM300): alr (B9DMI9)
- Staphylococcus epidermidis (strain ATCC 12228 / FDA PCI 1200): alr (Q8CNK7)
- Staphylococcus epidermidis (strain ATCC 35984 / DSM 28319 / BCRC 17069 / CCUG 31568 / BM 3577 / RP62A): alr (Q5HME5)
- Staphylococcus saprophyticus subsp. saprophyticus (strain ATCC 15305 / DSM 20229 / NCIMB 8711 / NCTC 7292 / S-41): alr (Q49Z24)
- Streptococcus agalactiae serotype III (strain NEM316): alr (Q8E3M9)
- Streptococcus agalactiae serotype Ia (strain ATCC 27591 / A909 / CDC SS700): alr (Q3JZK5)
- Streptococcus agalactiae serotype V (strain ATCC BAA-611 / 2603 V/R): alr (Q8DY10)
- Streptococcus equi subsp. equi (strain 4047): alr (C0M6I5)
- Streptococcus equi subsp. zooepidemicus (strain H70): alr (C0MEB7)
- Streptococcus equi subsp. zooepidemicus (strain MGCS10565): alr (B4U178)
- Streptococcus gordonii (strain Challis / ATCC 35105 / BCRC 15272 / CH1 / DL1 / V288): alr (A8AVC4)
- Streptococcus mutans serotype c (strain ATCC 700610 / UA159): alr (Q8DSF4)
- Streptococcus pneumoniae (strain 70585): alr (C1C8T6)
- Streptococcus pneumoniae (strain ATCC 700669 / Spain 23F-1): alr (B8ZMG1)
- Streptococcus pneumoniae (strain ATCC BAA-255 / R6): alr (P0A2W9)
- Streptococcus pneumoniae (strain Hungary19A-6): alr (B1I755)
- Streptococcus pneumoniae (strain JJA): alr (C1CFR7)
- Streptococcus pneumoniae (strain P1031): alr (C1CM34)
- Streptococcus pneumoniae (strain Taiwan19F-14): alr (C1CSV9)
- Streptococcus pneumoniae serotype 19F (strain G54): alr (B5E745)
- Streptococcus pneumoniae serotype 2 (strain D39 / NCTC 7466): alr (Q04J74)
- Streptococcus pneumoniae serotype 4 (strain ATCC BAA-334 / TIGR4): alr (P0A2W8)
- Streptococcus pyogenes serotype M1: alr (Q99Y98)
- Streptococcus pyogenes serotype M12 (strain MGAS2096): alr (Q1JA50)
- Streptococcus pyogenes serotype M12 (strain MGAS9429): alr (Q1JKA0)
- Streptococcus pyogenes serotype M18 (strain MGAS8232): alr (Q8NZK4)
- Streptococcus pyogenes serotype M2 (strain MGAS10270): alr (Q1JF94)
- Streptococcus pyogenes serotype M28 (strain MGAS6180): alr (Q48RM8)
- Streptococcus pyogenes serotype M3 (strain ATCC BAA-595 / MGAS315): alr (P0CZ56)
- Streptococcus pyogenes serotype M3 (strain SSI-1): alr (P0CZ57)
- Streptococcus pyogenes serotype M4 (strain MGAS10750): alr (Q1J545)
- Streptococcus pyogenes serotype M49 (strain NZ131): alr (B5XI21)
- Streptococcus pyogenes serotype M5 (strain Manfredo): alr (A2RCT3)
- Streptococcus pyogenes serotype M6 (strain ATCC BAA-946 / MGAS10394): alr (Q5XAA4)
- Streptococcus suis (strain 05ZYH33): alr (A4VXD9)
- Streptococcus suis (strain 98HAH33): alr (A4W3N5)
- Streptococcus thermophilus (strain ATCC BAA-250 / LMG 18311): alr (Q5M2S7)
- Streptococcus thermophilus (strain ATCC BAA-491 / LMD-9): alr (Q03IX8)
- Streptococcus thermophilus (strain CNRZ 1066): alr (Q5LY71)
- Streptococcus uberis (strain ATCC BAA-854 / 0140J): alr (B9DVI3)
- Streptomyces coelicolor (strain ATCC BAA-471 / A3(2) / M145): alr (O86786)
- Stutzerimonas stutzeri (strain A1501) (Pseudomonas stutzeri): alr (A4VQM5)
- Sulfurovum sp. (strain NBC37-1): alr (A6QC54)
- Symbiobacterium thermophilum (strain DSM 24528 / JCM 14929 / IAM 14863 / T): alr (Q67K79)
- Synechocystis sp. (strain ATCC 27184 / PCC 6803 / Kazusa): alr (P54918)
- Syntrophobacter fumaroxidans (strain DSM 10017 / MPOB): alr (A0LFQ9)
- Thermobifida fusca (strain YX): alr (Q47LN3)
- Thermodesulfovibrio yellowstonii (strain ATCC 51303 / DSM 11347 / YP87): alr (B5YIM9)
- Thermotoga maritima (strain ATCC 43589 / DSM 3109 / JCM 10099 / NBRC 100826 / MSB8): aar (Q9X0Z7)
- Thioalkalivibrio sulfidiphilus (strain HL-EbGR7): alr (B8GNS7)
- Thiobacillus denitrificans (strain ATCC 25259 / T1): alr (Q3SH36)
- Treponema denticola (strain ATCC 35405 / DSM 14222 / CIP 103919 / JCM 8153 / KCTC 15104): alr (Q73NQ7)
- Treponema pallidum (strain DSM 117211 / Nichols): alr (Q56346)
- Treponema pallidum subsp. pallidum (strain SS14): alr (B2S3S0)
- Uncinocarpus reesii (strain UAMH 1704) (Gymnoascus siglerae): uncE (C4JF76)
- Variovorax paradoxus (strain S110): alr (C5CX88)
- Verminephrobacter eiseniae (strain EF01-2): alr (A1WQY3)
- Vesicomyosocius okutanii subsp. Calyptogena okutanii (strain HA): alr (A5CWE3)
- Vibrio atlanticus (strain LGP32) (Vibrio splendidus (strain Mel32)): alr (B7VI70)
- Vibrio cholerae serotype O1 (strain ATCC 39315 / El Tor Inaba N16961): alr1 (Q9KUY6)
- Vibrio parahaemolyticus serotype O3:K6 (strain RIMD 2210633): alr (Q87L78)
- Vibrio vulnificus (strain CMCP6): alr (Q8DCL0)
- Vibrio vulnificus (strain YJ016): alr (Q7MH94)
- Wigglesworthia glossinidia brevipalpis: alr (Q8D2H8)
- Wolbachia pipientis wMel: aar (Q73GL9)
- Xanthomonas campestris pv. campestris (strain 8004): alr (Q4UQB5)
- Xanthomonas campestris pv. campestris (strain ATCC 33913 / DSM 3586 / NCPPB 528 / LMG 568 / P 25): alr (Q8P4R0)
- Xanthomonas citri pv. citri (strain 306): alr (Q8PGD0)
- Xanthomonas euvesicatoria pv. vesicatoria (strain 85-10) (Xanthomonas campestris pv. vesicatoria): alr (Q3BNX4)
- Xanthomonas oryzae pv. oryzae (strain KACC10331 / KXO85): alr (Q5H522)
- Xanthomonas oryzae pv. oryzae (strain MAFF 311018): alr (Q2P7U1)
- Xylella fastidiosa (strain 9a5c): alr (Q9PF26)
- Xylella fastidiosa (strain Temecula1 / ATCC 700964): alr (Q87AK1)
- Yersinia pestis: alr (Q8ZJ10)
- Yersinia pestis bv. Antiqua (strain Angola): alr (A9QYT2)
